Organism: Escherichia coli K-12 MG1655
Location: Cell inner membrane; Multi-pass membrane protein
General function: Involved in transporter activity
Specific function: Part of the binding-protein-dependent transport system for ferric enterobactin. Probably responsible for the translocation of the substrate across the membrane

Pathways:
Biosynthesis of siderophore group nonribosomal peptides (PW000760); inner membrane transport (PW000786); ABC transporters (ec02010); Biosynthesis of siderophore group nonribosomal peptides (ec01053)

Metabolites:
Adenosine triphosphate; ADP; ferric 2,3-dihydroxybenzoylserine; Ferric enterobactin; Hydrogen ion; Phosphate; Water

Gene Ontology:
Component: cell part; membrane
Function: transporter activity
Process: establishment of localization; transport

References:
PMID 9278503, PMID 15919996, PMID 16738553, PMID 1838574

Protein: Ferric enterobactin transport system permease protein fepG (fepG, b0589, UniProt P23877)